MAPK9 (mitogen-activated protein kinase 9)
Homo sapiens, Phospho.ELM

Substrates and sites (8):
- ENSP00000267569: T148 TCIVRTDSVKTPESEGNPLLE; PMID 12225289
- MAPKAPK5 (MAPK activated protein kinase 5): T182 FAKIDQGDLMTPQFTPYYVAP; PMID 9628874
- JUN (Jun proto-oncogene, AP-1 transcription factor subunit): S63 LRAKNSDLLTSPDVGLLKLAS; PMID 11948398
- MAPK8IP1 (mitogen-activated protein kinase 8 interacting protein 1): T103 QMDLIDATGDTPGAEDDEEDD; PMID 15911620
- FOXO4 (forkhead box O4): T451 ASAPIPKALGTPVLTPPTEAA; T455 IPKALGTPVLTPPTEAASQDR; PMID 15538382
- RRN3 (RNA polymerase I transcription factor RRN3): T200 LQIIARYVPSTPWFLMPILVE; PMID 15805466
- BCL2L11 (BCL2 like 11): T56 APMSCDKSTQTPSPPCQAFNH; PMID 12591950
- NFATC3 (nuclear factor of activated T cells 3): S163 LEPSYRESSLSPSPASSISSR; S165 PSYRESSLSPSPASSISSRSW; PMID 9374467
